A compound

Properties
- Formula: C10H16NO3PS
- Exact mass: 261.0589
- Mol weight: 261.28

Reactions
- Parathion + 3 Reduced acceptor <=> this compound + 3 Acceptor + 2 H2O (R05346)
- this compound + H2O <=> Diethylthiophosphoric acid + 4-Hydroxyaniline (R05485)

Pathways
- Aminobenzoate degradation (map00627)

This compound is Aminoparathion.
KEGG compound C06605

Cross-references
- CAS: 3735-01-1
- PubChem: 8831
- ChEBI: 28055
- J-GLOBAL: J124.965G
